Ceramide biosynthesis pathways
Fingolimod Affects Transcription of Genes Encoding Enzymes of Ceramide Metabolism in Animal Model of Alzheimer’s Disease. Henryk Jęśko, et al. Mol Neurobiol. 2020;57(6):2799-2811. PMC7253528, F1

Ceramide biosynthesis pathways. Ceramide (Cer) can be produced on each of the three marked pathways. Serine palmitoyltransferase (SPT) catalyzes the first step in the de novo pathway and controls the rate of ceramide biosynthesis. Ceramide synthases (CERS) take part both in the salvage and de novo pathways, using different substrates (sphingosine and sphinganine). Metabolic shuttling between ceramide and sphingomyelin is done by sphingomyelin synthase—S(G)MS, and sphingomyelin phosphodiesterase (SMPD). Sphingosine is produced from ceramide by ceramidases (ASAH, ACER). Sphingosine can be phosphorylated by the sphingosine kinases (SPHK1 and SPHK2) to form sphingosine-1-phosphate (S1P), while the ceramide kinase CERK phosphorylates ceramide to ceramide-1-phosphate (C1P); both phosphates have signaling activities approximately opposite to those of sphingosine and ceramide. Dephosphorylation of S1P and C1P is carried out by their respective phosphatases, SGPP and C1PP. The highly controlled enzymatic conversion that yields compounds of radically different activities in a single reaction is reflected in the idea of the sphingolipid rheostat
